MNXR191288: reaction in the MetaNetX namespace

Reaction: 1-hydroxy-2-naphthoate (MNXM1091677) + FAD (MNXM1364149) + H2O (WATER) = FADH2 (MNXM1105762) + H(+) (MNXM1) + 2-naphthoic acid (MNXM4298) + O2 (MNXM735438)
Mass and charge balanced.
Compounds:
- 1-hydroxy-2-naphthoate (MNXM1091677; chebi:15992), C11H7O3, charge -1, SMILES O=C([O-])C1=CC=C2C=CC=CC2=C1O
- FAD (MNXM1364149; chebi:57692), C27H33N9O15P2, charge 0, SMILES CC1=CC2=C(C=C1C)N(C[C@H](O)[C@H](O)[C@H](O)COP(=O)(O)OP(=O)(O)OC[C@H]1O[C@@H](N3C=NC4=C3N=CN=C4N)[C@H](O)[C@@H]1O)C1=NC(=O)NC(=O)C1=N2
- H2O (WATER; mnx:WATER), H2O, charge 0, SMILES [H]O[H]
- FADH2 (MNXM1105762; chebi:58307), C27H33N9O15P2, charge -2, SMILES CC1=CC2=C(C=C1C)N(C[C@H](O)[C@H](O)[C@H](O)COP(=O)([O-])OP(=O)([O-])OC[C@H]1O[C@@H](N3C=NC4=C3N=CN=C4N)[C@H](O)[C@@H]1O)C1=C(N2)C(=O)NC(=O)N1
- H(+) (MNXM1; mnx:PROTON), H, charge 1, SMILES [H+]
- 2-naphthoic acid (MNXM4298; chebi:36106), C11H8O2, charge 0, SMILES O=C(O)C1=CC2=CC=CC=C2C=C1
- O2 (MNXM735438; chebi:15379), O2, charge 0, SMILES O=O

The same reaction in each source database:
- KEGG R06902: 2-Naphthoic acid + FADH2 + Oxygen <=> 1-Hydroxy-2-naphthoate + FAD + H2O
- ModelSEED rxn39782: O2 + FADH2 + 2-Naphthoic acid = H2O + FAD + 1-Hydroxy-2-naphthoate
